MNXR160954: Phospholipase A2 (22:6(4Z,7Z,10Z,13Z,16Z,19Z)/18:0) (phosphatidylethanolamine)

Reaction: 1-22:6(4Z,7Z,10Z,13Z,16Z,19Z)-2-lysophosphatidylethanolamine (MNXM1091658) + octadecanoate (MNXM236) = Phosphatidylethanolamine(22:6(4Z,7Z,10Z,13Z,16Z,19Z)/18:0) (MNXM1093914) + H2O (WATER)
Not balanced or not checked.

The same reaction in each source database:
- BiGG PLA2PE_DHA_STC_c (Phospholipase A2 (22:6(4Z,7Z,10Z,13Z,16Z,19Z)/18:0) (phosphatidylethanolamine)): H+ + Octadecanoate (n-C18:0) + 1-22:6(4Z,7Z,10Z,13Z,16Z,19Z)-2-lysophosphatidylethanolamine = H2O H2O + Phosphatidylethanolamine(22:6(4Z,7Z,10Z,13Z,16Z,19Z)/18:0)
